Candidate Homo sapiens genes, from OCR of the figure and alias matching: DHCR7, CYP2R1, CYP24A1, CYP27B1, VDR, RXRA

Caption: Vitamin D3 (cholecalciferol) is produced in the skin from UV photoconversion of 7-dehydrocholesterol (7-DHC), which can be converted to cholesterol through a process mediated by 7-dehydrochlesterol reductase (DHCR7), or obtained through diet. Vitamin D3, as well as vitamin D2 from plant sources and dietary supplements, is metabolized in two hydroxylation steps. The first hydroxylation occurs in the liver largely by CYP2R1-mediated 25-hydroxylase action to form the most abundant circulating metabolite, 25(OH)D [] and the second in the kidney, breast, and other tissues by CYP27B1 to form the active metabolite, 1,25(OH)2D [, ]. The molecular actions of 1,25(OH)2D occur upon its binding to the vitamin D receptor (VDR), prompting the association of the VDR with the retinoid X receptor alpha (RXRA), to activate or suppress transcription of downstream gene targets. 25(OH)D and 1,25(OH)2D are broken down into 24-hydroxylated products by CYP24A1 and targeted for excretion []. Vitamin D and its metabolites are bound with varying affinities and transported in the circulation by the vitamin D-binding protein (VDBP) [–].
Paper: Genetic Polymorphisms in Vitamin D Metabolism and Signaling Genes and Risk of Breast Cancer: A Nested Case-Control Study. Tess V. Clendenen, et al. PLoS One. 2015;10(10):e0140478. PMC4619526, F1
Pathway figure: Genetic Polymorphisms in Vitamin D Metabolism and Signaling Genes and Risk of Breast Cancer: A Nested Case-Control Study
